Left side:
- 7alpha,12alpha-dihydroxy-3-oxo-5beta-cholan-24-oate [7α,12α-dihydroxy-3-oxo-5β-cholan-24-oate]: CHEBI:87736; formula C24H37O5, charge -1; SMILES C[C@H](CCC(=O)[O-])[C@H]1CC[C@H]2[C@@H]3[C@H](O)C[C@@H]4CC(=O)CC[C@]4(C)[C@H]3C[C@H](O)[C@]12C
- NADPH [NADPH(4−)]: CHEBI:57783; formula C21H26N7O17P3, charge -4; SMILES NC(=O)C1=CN([C@@H]2O[C@H](COP(=O)([O-])OP(=O)([O-])OC[C@H]3O[C@@H](n4cnc5c(N)ncnc54)[C@H](OP(=O)([O-])[O-])[C@@H]3O)[C@@H](O)[C@H]2O)C=CC1
- H(+) [hydron]: CHEBI:15378; formula H, charge 1; SMILES [H+]
Right side:
- isocholate [3β,7α,12α-trihydroxy-5β-cholan-24-oate]: CHEBI:87735; formula C24H39O5, charge -1; SMILES C[C@H](CCC(=O)[O-])[C@H]1CC[C@H]2[C@@H]3[C@H](O)C[C@@H]4C[C@@H](O)CC[C@]4(C)[C@H]3C[C@H](O)[C@]12C
- NADP(+) [NADP(3−)]: CHEBI:58349; formula C21H25N7O17P3, charge -3; SMILES NC(=O)c1ccc[n+]([C@@H]2O[C@H](COP(=O)([O-])OP(=O)([O-])OC[C@H]3O[C@@H](n4cnc5c(N)ncnc54)[C@H](OP(=O)([O-])[O-])[C@@H]3O)[C@@H](O)[C@H]2O)c1
Reaction SMILES (left to right): [H][C@@]12CC(=O)CC[C@]1(C)[C@@]1([H])C[C@H](O)[C@@]3(C)[C@@]([H])(CC[C@]3([H])[C@H](C)CCC(=O)[O-])[C@]1([H])[C@H](O)C2.NC(=O)C1=CN([C@@H]2O[C@H](COP(=O)([O-])OP(=O)([O-])OC[C@H]3O[C@@H](N4C=NC5=C4N=CN=C5N)[C@H](OP(=O)([O-])[O-])[C@@H]3O)[C@@H](O)[C@H]2O)C=CC1.[H+]>>[H][C@@]12C[C@@H](O)CC[C@]1(C)[C@@]1([H])C[C@H](O)[C@@]3(C)[C@@]([H])(CC[C@]3([H])[C@H](C)CCC(=O)[O-])[C@]1([H])[C@H](O)C2.NC(=O)C1=CC=C[N+]([C@@H]2O[C@H](COP(=O)([O-])OP(=O)([O-])OC[C@H]3O[C@@H](N4C=NC5=C4N=CN=C5N)[C@H](OP(=O)([O-])[O-])[C@@H]3O)[C@@H](O)[C@H]2O)=C1
Status: approved, chemically balanced.

Enzymes curated in Swiss-Prot (1 proteins, 1 organisms):
- Mediterraneibacter gnavus (strain ATCC 29149 / DSM 114966 / JCM 6515 / VPI C7-9) (Ruminococcus gnavus): RUMGNA_00694, 3beta-hydroxysteroid dehydrogenase (A7AZH2; physiological direction left-to-right; experimental; PMID:26192599)

Literature: PMID:26192599

These participants make up RHEA:47528: 7alpha,12alpha-dihydroxy-3-oxo-5beta-cholan-24-oate + NADPH + H(+) = isocholate + NADP(+)
